Reaction: H(+) + 2-hexadecanoyl-sn-glycero-3-phospho-L-serine + lipid IVB (E. coli) = lipid IVA (E. coli) + 1,2-dihexadecanoyl-sn-glycero-3-phosphoserine
Mass and charge balanced.

The same reaction in each source database:
- MetaCyc: 1,2-dipalmitoyl-phosphatidylserine + lipid IVA (E. coli) => lipid IVB + 2-palmitoyl-sn-glycero-3-phosphoserine

Names: lipid IVA palmitoyltransferase
EC numbers: 2.3.1.251 (lipid IVA palmitoyltransferase)
Source identifiers: MetaCyc RXN-20919
MetaNetX MNXR165153
